an N-arachidonoyl-2-lysophosphatidylethanolamine (cpd45257) in ModelSEED biochemistry

formula C26H42NO8PR, charge -1; SMILES *C(=O)OC[C@@H](O)COP(=O)([O-])OCCNC(=O)CCC/C=C\C/C=C\C/C=C\C/C=C\CCCCC

MetaCyc N-arachidonoyl-2-lyso-PE

Formed in:
- H2O + an N-arachidonoyl-phosphatidylethanolamine <=> Fatty-Acids + an N-arachidonoyl-2-lysophosphatidylethanolamine (rxn58427)
Consumed in:
- H2O + an N-arachidonoyl-2-lysophosphatidylethanolamine <=> Fatty-Acids + N-(5Z,8Z,11Z,14Z-eicosatetraenoyl)-sn-glycero-3-phosphoethanolamine (rxn57198)
- H2O + an N-arachidonoyl-2-lysophosphatidylethanolamine <=> H+ + Anandamide + ACYL-SN-GLYCEROL-3P (rxn59706)